A drug

Properties:
Formula: C12H17N4OS. NO3
Exact mass: 327.1001
Mol weight: 327.36

Efficacy:
Supplement (vitamin B1)

Name of this drug: Thiamine mononitrate (USP)
KEGG drug D03277
Also called: Thiamine nitrate (JP18); Vitanon (TN)

Classification:
Anatomical Therapeutic Chemical (ATC) classification > A ALIMENTARY TRACT AND METABOLISM > A11 VITAMINS > A11D VITAMIN B1, PLAIN AND IN COMBINATION WITH VITAMIN B6 AND B12 > A11DA Vitamin B1, plain > A11DA01 Thiamine (vit B1)
Classification of Japanese OTC drugs > Nourishing tonics and health supplements > 35 Vitamin B1 based drugs
Classification of Japanese OTC drugs > Nourishing tonics and health supplements > 42 Vitamin B1B6B12 based drugs
Classification of Japanese OTC drugs > Nourishing tonics and health supplements > 43 Vitamin containing supplements
Risk category of Japanese OTC drugs > Third-class OTC drugs > Inorganic and organic chemicals > Thiamine
Drugs listed in the Japanese Pharmacopoeia > Chemicals

Comment:
ATC code: A11DA01
Chemical structure group: DG00125
Product (DG00125): D02094<JP/US>
Product (mixture): D08830<JP>

Cross-references:
CAS: 532-43-4
PubChem: 17397429
LigandBox: D03277
NIKKAJI: J429.180H
